Organism: Homo sapiens

Complexes listed under this subunit:
1. [this subunit] x3 [PDB; PDB:6ze9]

Subunit: VPS39